Curated chemical-gene interactions, Comparative Toxicogenomics Database
Organism: Homo sapiens

The compound results in increased expression of protein:
- ALPP, ANXA1, ANXA5, EEF1A1, FLNA, H2AC11, HNRNPA2B1, HSPA5, HSPD1, PA2G4, PDIA6, PFN1, PGK1, PRDX5, S100A11 (PMID 22157353)

The compound results in decreased expression of protein:
- GAPDH, GSTM3, LDHA, NME1, PGK2, PPIB, PRDX2, RAB1A, RRM1, S100A6, SKP1 (PMID 22157353)

Interactions in context:
- [the compound analog co-treated with Tetradecanoylphorbol Acetate] results in increased expression of BAD protein (PMID 25446327)
- [the compound analog co-treated with Tetradecanoylphorbol Acetate] results in increased expression of BAX protein (PMID 25446327)
- [the compound analog co-treated with Tetradecanoylphorbol Acetate] results in decreased expression of BCL2 protein (PMID 25446327)
- [the compound analog co-treated with Tetradecanoylphorbol Acetate] results in increased expression of BECN1 protein (PMID 25446327)
- [the compound analog co-treated with Tetradecanoylphorbol Acetate] results in increased cleavage of CASP3 protein (PMID 25446327)
- [the compound analog co-treated with Tetradecanoylphorbol Acetate] results in decreased expression of and results in increased cleavage of CASP9 protein (PMID 25446327)
- 4-(4-fluorophenyl)-2-(4-hydroxyphenyl)-5-(4-pyridyl)imidazole inhibits the reaction [[the compound analog co-treated with Tetradecanoylphorbol Acetate] results in increased expression of CXCL8 protein] (PMID 25446327)
- [the compound analog co-treated with Tetradecanoylphorbol Acetate] affects the expression of CXCL8 mRNA (PMID 25446327)
- [the compound analog co-treated with Tetradecanoylphorbol Acetate] results in increased expression of CXCL8 protein (PMID 25446327)
- [the compound analog co-treated with Tetradecanoylphorbol Acetate] affects the expression of IL1B mRNA (PMID 25446327)
- [the compound analog co-treated with Tetradecanoylphorbol Acetate] results in increased phosphorylation of RELA protein (PMID 25446327)
- 4-(4-fluorophenyl)-2-(4-hydroxyphenyl)-5-(4-pyridyl)imidazole inhibits the reaction [[the compound analog co-treated with Tetradecanoylphorbol Acetate] results in increased expression of TNF protein] (PMID 25446327)
- [the compound analog co-treated with Tetradecanoylphorbol Acetate] affects the expression of TNF mRNA (PMID 25446327)
- [the compound analog co-treated with Tetradecanoylphorbol Acetate] results in increased expression of TNF protein (PMID 25446327)

Effects on cell and tissue processes:
- 4-(4-fluorophenyl)-2-(4-hydroxyphenyl)-5-(4-pyridyl)imidazole inhibits the reaction [[the compound analog co-treated with Tetradecanoylphorbol Acetate] results in increased apoptotic process], in Monocytes, Cell Line, Tumor (PMID 25446327)
- [the compound analog co-treated with Tetradecanoylphorbol Acetate] results in increased apoptotic process, in Monocytes, Cell Line, Tumor (PMID 25446327)
- Sodium Azide inhibits the reaction [[the compound analog co-treated with Tetradecanoylphorbol Acetate] results in increased apoptotic process], in Monocytes, Cell Line, Tumor (PMID 25446327)
- [the compound analog co-treated with Tetradecanoylphorbol Acetate] results in increased autophagic cell death, in Monocytes, Cell Line (PMID 25446327)
- [gambogic acid co-treated with the compound] results in increased cell death, in MCF-7 Cells (PMID 25220893)
- [gambogic acid co-treated with the compound] results in increased cell death, in Pancreas, Cell Line, Tumor (PMID 25220893)
- [gambogic acid co-treated with the compound] results in decreased cell growth, in MCF-7 Cells (PMID 25220893)
- [gambogic acid co-treated with the compound] results in decreased cell growth, in Pancreas, Cell Line, Tumor (PMID 25220893)
- [the compound analog co-treated with Tetradecanoylphorbol Acetate] affects cell population proliferation, in Monocytes, Cell Line, Tumor (PMID 25446327)
- [gambogic acid co-treated with the compound] results in increased cellular response to DNA damage stimulus, in Pancreas, Cell Line, Tumor (PMID 25220893)
- [gambogic acid co-treated with the compound] results in increased cellular response to DNA damage stimulus, in MCF-7 Cells (PMID 25220893)
- [gambogic acid co-treated with the compound] results in decreased lipid droplet formation, in MCF-7 Cells (PMID 25220893)
- [gambogic acid co-treated with the compound] results in decreased lipid droplet formation, in Pancreas, Cell Line, Tumor (PMID 25220893)
- [the compound analog co-treated with Tetradecanoylphorbol Acetate] affects negative regulation of mitotic cell cycle, in Monocytes, Cell Line, Tumor (PMID 25446327)
- acetovanillone inhibits the reaction [[the compound analog co-treated with Tetradecanoylphorbol Acetate] results in increased reactive oxygen species metabolic process], in Monocytes, Cell Line (PMID 25446327)
- Acetylcysteine inhibits the reaction [[the compound analog co-treated with Tetradecanoylphorbol Acetate] results in increased reactive oxygen species metabolic process], in Monocytes, Cell Line (PMID 25446327)
- diphenyleneiodonium inhibits the reaction [[the compound analog co-treated with Tetradecanoylphorbol Acetate] results in increased reactive oxygen species metabolic process], in Monocytes, Cell Line (PMID 25446327)
- [the compound analog co-treated with Tetradecanoylphorbol Acetate] results in increased reactive oxygen species metabolic process, in Monocytes, Cell Line (PMID 25446327)
- Sodium Azide inhibits the reaction [[the compound analog co-treated with Tetradecanoylphorbol Acetate] results in increased reactive oxygen species metabolic process], in Monocytes, Cell Line (PMID 25446327)
- [gambogic acid co-treated with the compound] affects regulation of mitochondrial membrane potential, in MCF-7 Cells (PMID 25220893)
- [gambogic acid co-treated with the compound] affects regulation of mitochondrial membrane potential, in Pancreas, Cell Line, Tumor (PMID 25220893)

Compound: Graphite (MeSH D006108)
